Diethylnitrosamine (part 3 of 7)
Mus musculus, Comparative Toxicogenomics Database, MeSH D004052

- CTNNB1 protein promotes the reaction [Diethylnitrosamine results in decreased expression of HGF protein] (PMID 20583210)
- CTNNB1 protein promotes the reaction [Diethylnitrosamine results in decreased expression of MET protein] (PMID 20583210)
- CTNNB1 protein promotes the reaction [Diethylnitrosamine results in increased expression of FAS protein] (PMID 20583210)
- CTNNB1 protein promotes the reaction [Diethylnitrosamine results in increased expression of NFKB1 protein] (PMID 20583210)
- CTNNB1 protein promotes the reaction [Diethylnitrosamine results in increased expression of NFKBIA protein] (PMID 20583210)
- CTNNB1 protein promotes the reaction [Diethylnitrosamine results in increased expression of RELA protein] (PMID 20583210)
- CTNNB1 protein promotes the reaction [Diethylnitrosamine results in increased expression of TRAF1 protein] (PMID 20583210)
- CTNNB1 protein results in decreased susceptibility to Diethylnitrosamine (PMID 20583210)
- [Diethylnitrosamine co-treated with Dietary Fats] results in increased expression of and results in increased phosphorylation of CTNNB1 protein (PMID 30826251)
- [Diethylnitrosamine co-treated with Phenobarbital] results in increased mutagenesis of CTNNB1 gene (PMID 24535843)
- [Diethylnitrosamine promotes the reaction [TGFB1 protein affects the susceptibility to Dietary Fats]] which results in increased expression of CTNNB1 protein (PMID 30826251)
- epigallocatechin gallate inhibits the reaction [Diethylnitrosamine results in increased expression of CTNNB1 mRNA] (PMID 27058323)
- epigallocatechin gallate inhibits the reaction [Diethylnitrosamine results in increased expression of CTNNB1 protein] (PMID 27058323)
- [Phenobarbital co-treated with Diethylnitrosamine] results in increased mutagenesis of CTNNB1 gene (PMID 21047994)
- theaflavin inhibits the reaction [Diethylnitrosamine results in increased expression of CTNNB1 mRNA] (PMID 27058323)
- theaflavin inhibits the reaction [Diethylnitrosamine results in increased expression of CTNNB1 protein] (PMID 27058323)
- [Diethylnitrosamine co-treated with Phenobarbital] results in increased expression of CTPS2 mRNA (PMID 24535843)
- [Diethylnitrosamine co-treated with Phenobarbital] results in decreased expression of CTSC mRNA (PMID 24535843)
- MET protein inhibits the reaction [Diethylnitrosamine results in decreased expression of CTSC mRNA] (PMID 17942915)
- MET protein inhibits the reaction [Diethylnitrosamine results in increased expression of CTSS mRNA] (PMID 17942915)
- [Diethylnitrosamine co-treated with Phenobarbital] results in increased expression of CXCL10 mRNA (PMID 24535843)
- MET protein inhibits the reaction [Diethylnitrosamine results in increased expression of CYB5A mRNA] (PMID 17942915)
- 2,4,5,2',4',5'-hexachlorobiphenyl promotes the reaction [[3,4,5,3',4'-pentachlorobiphenyl co-treated with Diethylnitrosamine] results in increased expression of CYP1A1 mRNA] (PMID 23457121)
- [3,4,5,3',4'-pentachlorobiphenyl co-treated with Diethylnitrosamine] results in increased expression of CYP1A1 mRNA (PMID 23457121)
- [dicyclanil co-treated with Diethylnitrosamine] results in increased expression of CYP1A1 mRNA (PMID 17162532, 19182440, 20118626)
- [[dicyclanil co-treated with Diethylnitrosamine] results in increased expression of CYP1A1 mRNA] which results in increased abundance of Reactive Oxygen Species (PMID 19182440)
- [Diethylnitrosamine co-treated with Piperonyl Butoxide] results in increased expression of CYP1A1 mRNA (PMID 19690152, 20101389)
- Plant Extracts inhibits the reaction [[[dicyclanil co-treated with Diethylnitrosamine] results in increased expression of CYP1A1 mRNA] which results in increased abundance of Reactive Oxygen Species] (PMID 19182440)
- Plant Extracts inhibits the reaction [[Diethylnitrosamine co-treated with dicyclanil] results in increased expression of CYP1A1 mRNA] (PMID 19182440)
- [dicyclanil co-treated with Diethylnitrosamine] results in increased expression of CYP1A2 mRNA (PMID 20118626)
- [[dicyclanil co-treated with Diethylnitrosamine] results in increased expression of CYP1A2 mRNA] which results in increased abundance of Reactive Oxygen Species (PMID 20118626)
- [Diethylnitrosamine co-treated with kojic acid co-treated with Ascorbic Acid] results in increased expression of CYP2A5 mRNA (PMID 17917374)
- [Diethylnitrosamine co-treated with Piperonyl Butoxide] results in increased expression of CYP2A5 mRNA (PMID 19690152, 20101389)
- [Piperonyl Butoxide co-treated with Diethylnitrosamine] affects the methylation of CYP2A5 gene (PMID 23968726)
- [2,4,5,2',4',5'-hexachlorobiphenyl co-treated with Diethylnitrosamine] results in increased expression of CYP2B10 mRNA (PMID 23457121)
- [Diethylnitrosamine co-treated with kojic acid co-treated with Ascorbic Acid] results in increased expression of CYP2B10 mRNA (PMID 17917374)
- [Diethylnitrosamine co-treated with Phenobarbital] results in increased expression of CYP2B10 mRNA (PMID 15492232)
- [Diethylnitrosamine co-treated with Piperonyl Butoxide] results in increased expression of CYP2B10 mRNA (PMID 19690152, 20101389)
- NR1I3 protein affects the reaction [[Diethylnitrosamine co-treated with Phenobarbital] results in increased expression of CYP2B10 mRNA] (PMID 15492232)
- [Phenobarbital co-treated with Diethylnitrosamine] results in increased expression of CYP2B10 mRNA (PMID 33398415)
- [Piperonyl Butoxide co-treated with Diethylnitrosamine] results in increased expression of CYP2B5 mRNA (PMID 19690152)
- [Diethylnitrosamine co-treated with kojic acid co-treated with Ascorbic Acid] results in increased expression of CYP2B9 mRNA (PMID 17917374)
- [Diethylnitrosamine co-treated with Piperonyl Butoxide] results in increased expression of CYP2B9 mRNA (PMID 19690152)
- MET protein inhibits the reaction [Diethylnitrosamine results in increased expression of CYP2D13 mRNA] (PMID 17942915)
- MET protein inhibits the reaction [Diethylnitrosamine results in increased expression of CYP2D22 mRNA] (PMID 17942915)
- CYP2E1 protein results in increased susceptibility to Diethylnitrosamine (PMID 18056438)
- Vitamin D inhibits the reaction [Diethylnitrosamine results in increased expression of CYP2E1 protein] (PMID 36442531)
- [Diethylnitrosamine co-treated with Phenobarbital] results in decreased expression of CYP2F2 mRNA (PMID 24535843)
- [Diethylnitrosamine co-treated with Phenobarbital] results in increased expression of CYP3A11 mRNA (PMID 15492232)
- NR1I3 protein affects the reaction [[Diethylnitrosamine co-treated with Phenobarbital] results in increased expression of CYP3A11 mRNA] (PMID 15492232)
- [Phenobarbital co-treated with Diethylnitrosamine] results in increased expression of CYP3A11 mRNA (PMID 33398415)
- Phenobarbital promotes the reaction [[Pregnenolone Carbonitrile co-treated with Diethylnitrosamine] results in increased expression of CYP3A11 mRNA] (PMID 33398415)
- [Pregnenolone Carbonitrile co-treated with Diethylnitrosamine] results in increased expression of CYP3A11 mRNA (PMID 33398415)
- Pregnenolone Carbonitrile promotes the reaction [[Phenobarbital co-treated with Diethylnitrosamine] results in increased expression of CYP3A11 mRNA] (PMID 33398415)
- MET protein inhibits the reaction [Diethylnitrosamine results in increased expression of CYP3A13 mRNA] (PMID 17942915)
- Vitamin D inhibits the reaction [Diethylnitrosamine results in decreased expression of CYP3A4 protein] (PMID 36442531)
- MET protein inhibits the reaction [Diethylnitrosamine results in increased expression of CYP3A44 mRNA] (PMID 17942915)
- [Diethylnitrosamine co-treated with Phenobarbital] results in decreased expression of CYP46A1 mRNA (PMID 24535843)
- [Diethylnitrosamine co-treated with kojic acid co-treated with Ascorbic Acid] results in increased expression of CYP4A10 mRNA (PMID 17917374)
- IKBKB protein inhibits the reaction [Diethylnitrosamine results in decreased expression of CYP4A12A mRNA] (PMID 18691550)
- MAPK14 protein inhibits the reaction [Diethylnitrosamine results in decreased expression of CYP4A12A mRNA] (PMID 18691550)
- [Diethylnitrosamine co-treated with kojic acid] results in decreased expression of CYP4B1 mRNA (PMID 17917374)
- MET protein inhibits the reaction [Diethylnitrosamine results in increased expression of CYP4F16 mRNA] (PMID 17942915)
- [Diethylnitrosamine co-treated with Ascorbic Acid] results in increased expression of CYP7A1 mRNA (PMID 17917374)
- [Diethylnitrosamine co-treated with kojic acid co-treated with Ascorbic Acid] results in increased expression of CYP7A1 mRNA (PMID 17917374)
- [Diethylnitrosamine co-treated with kojic acid] results in increased expression of CYP7A1 mRNA (PMID 17917374)
- [Diethylnitrosamine co-treated with Phenobarbital] results in increased expression of CYP7A1 mRNA (PMID 24535843)
- IKBKB protein inhibits the reaction [Diethylnitrosamine results in increased expression of CYP7A1 mRNA] (PMID 18691550)
- [Diethylnitrosamine co-treated with Phenobarbital] results in increased expression of D17H6S56E-5 mRNA (PMID 24535843)
- MET protein inhibits the reaction [Diethylnitrosamine results in decreased expression of DBP mRNA] (PMID 17942915)
- RB1 protein inhibits the reaction [Diethylnitrosamine results in increased expression of DCK mRNA] (PMID 17854601)
- [Diethylnitrosamine co-treated with Phenobarbital] results in decreased expression of DCLK3 mRNA (PMID 24535843)
- [Diethylnitrosamine co-treated with Phenobarbital] results in decreased expression of DCN mRNA (PMID 24535843)
- [Diethylnitrosamine co-treated with Phenobarbital] results in decreased expression of DCT mRNA (PMID 24535843)
- MET protein inhibits the reaction [Diethylnitrosamine results in increased expression of DCT mRNA] (PMID 17942915)
- Butylated Hydroxyanisole inhibits the reaction [MAPK14 protein inhibits the reaction [Diethylnitrosamine results in increased expression of DDIT3 mRNA]] (PMID 18691550)
- MAPK14 protein inhibits the reaction [Diethylnitrosamine results in increased expression of DDIT3 mRNA] (PMID 18691550)
- [Piperonyl Butoxide co-treated with Diethylnitrosamine] affects the methylation of DEFB41 gene (PMID 23968726)
- RB1 protein inhibits the reaction [Diethylnitrosamine results in increased expression of DEK mRNA] (PMID 17854601)
- [Piperonyl Butoxide co-treated with Diethylnitrosamine] affects the methylation of DENND4A gene (PMID 23968726)
- MET protein inhibits the reaction [Diethylnitrosamine results in increased expression of DGUOK mRNA] (PMID 17942915)
- [Piperonyl Butoxide co-treated with Diethylnitrosamine] affects the methylation of DMRT1 gene (PMID 23968726)
- [Diethylnitrosamine co-treated with Phenobarbital] results in decreased expression of DMRTA1 mRNA (PMID 24535843)
- IKBKB protein inhibits the reaction [Diethylnitrosamine results in decreased expression of DNAJB1 mRNA] (PMID 18691550)
- RB1 protein inhibits the reaction [Diethylnitrosamine results in increased expression of DNAJC9 mRNA] (PMID 17854601)
- RB1 protein inhibits the reaction [Diethylnitrosamine results in increased expression of DNM1 mRNA] (PMID 17854601)
- RB1 protein inhibits the reaction [Diethylnitrosamine results in increased expression of DNMT1 mRNA] (PMID 17854601)
- RB1 protein inhibits the reaction [Diethylnitrosamine results in increased expression of DOK1 mRNA] (PMID 17854601)
- Vitamin D inhibits the reaction [Diethylnitrosamine results in increased expression of DPP4 protein] (PMID 36442531)
- [Diethylnitrosamine co-treated with Phenobarbital] results in decreased expression of DPT mRNA (PMID 24535843)
- RB1 protein inhibits the reaction [Diethylnitrosamine results in increased expression of DTYMK mRNA] (PMID 17854601)
- MET protein inhibits the reaction [Diethylnitrosamine results in increased expression of DUSP1 mRNA] (PMID 17942915)
- IKBKB protein inhibits the reaction [Diethylnitrosamine results in decreased expression of DUSP4 mRNA] (PMID 18691550)
- MAPK14 protein inhibits the reaction [Diethylnitrosamine results in decreased expression of DUSP4 mRNA] (PMID 18691550)
- MET protein inhibits the reaction [Diethylnitrosamine results in increased expression of DYNLT1 mRNA] (PMID 17942915)
- [Diethylnitrosamine co-treated with Phenobarbital] results in increased expression of DYRK3 mRNA (PMID 24535843)
- [Diethylnitrosamine co-treated with Piperonyl Butoxide] results in increased expression of E2F1 mRNA (PMID 20101389)
- RB1 protein inhibits the reaction [Diethylnitrosamine results in increased expression of E2F1 mRNA] (PMID 17854601)
- RB1 protein inhibits the reaction [Diethylnitrosamine results in increased expression of E2F1 protein] (PMID 17854601, 19887370)
- [Diethylnitrosamine co-treated with Phenobarbital] results in decreased expression of ECM1 mRNA (PMID 24535843)
- [Diethylnitrosamine co-treated with Phenobarbital] results in increased expression of ECT2 mRNA (PMID 24535843)
- RB1 protein inhibits the reaction [Diethylnitrosamine results in increased expression of ECT2 mRNA] (PMID 17854601)
- [Diethylnitrosamine co-treated with Phenobarbital] results in decreased expression of EFEMP1 mRNA (PMID 24535843)
- MAPK14 protein inhibits the reaction [Diethylnitrosamine results in increased expression of EFNA1 mRNA] (PMID 18691550)
- [Piperonyl Butoxide co-treated with Diethylnitrosamine] affects the methylation of EFNA3 gene (PMID 23968726)
- Acetylcysteine inhibits the reaction [Diethylnitrosamine results in increased phosphorylation of and results in increased activity of EGFR protein] (PMID 17942915)
- [Diethylnitrosamine co-treated with Piperonyl Butoxide] results in decreased expression of EGFR mRNA (PMID 20101389)
- Diethylnitrosamine results in increased phosphorylation of and results in increased activity of EGFR protein (PMID 17942915)
- epigallocatechin gallate inhibits the reaction [Diethylnitrosamine results in increased expression of EGFR mRNA] (PMID 27058323)
- MET protein inhibits the reaction [Diethylnitrosamine results in increased phosphorylation of and results in increased activity of EGFR protein] (PMID 17942915)
- theaflavin inhibits the reaction [Diethylnitrosamine results in increased expression of EGFR mRNA] (PMID 27058323)
- RB1 protein inhibits the reaction [Diethylnitrosamine results in increased expression of EGR1 mRNA] (PMID 17854601)
- RB1 protein inhibits the reaction [Diethylnitrosamine results in increased expression of EI24 mRNA] (PMID 17854601)
- MET protein inhibits the reaction [Diethylnitrosamine results in increased expression of ELOB mRNA] (PMID 17942915)
- [Diethylnitrosamine co-treated with Phenobarbital] results in increased expression of EMCN mRNA (PMID 24535843)
- [Diethylnitrosamine co-treated with Phenobarbital] results in increased expression of ENDOD1 mRNA (PMID 24535843)
- [Piperonyl Butoxide co-treated with Diethylnitrosamine] affects the methylation of EPB41 gene (PMID 23968726)
- RB1 protein inhibits the reaction [Diethylnitrosamine results in increased expression of EPHX1 mRNA] (PMID 17854601)
- MET protein inhibits the reaction [Diethylnitrosamine results in increased expression of EPOR mRNA] (PMID 17942915)
- [Diethylnitrosamine co-treated with kojic acid co-treated with Ascorbic Acid] results in increased expression of ERCC2 mRNA (PMID 17917374)
- [Diethylnitrosamine co-treated with kojic acid co-treated with Ascorbic Acid] results in increased expression of ERCC4 mRNA (PMID 17917374)
- [Diethylnitrosamine co-treated with kojic acid co-treated with Ascorbic Acid] results in increased expression of ERCC5 mRNA (PMID 17917374)
- RB1 protein inhibits the reaction [Diethylnitrosamine results in increased expression of ERCC5 mRNA] (PMID 17854601)
- [Diethylnitrosamine co-treated with Phenobarbital] results in increased expression of ESCO2 mRNA (PMID 24535843)
- RB1 protein inhibits the reaction [Diethylnitrosamine results in increased expression of ETV4 mRNA] (PMID 17854601)
- MET protein inhibits the reaction [Diethylnitrosamine results in increased expression of EVI2B mRNA] (PMID 17942915)
- [Piperonyl Butoxide co-treated with Diethylnitrosamine] affects the methylation of EXOC2 gene (PMID 23968726)
- MET protein inhibits the reaction [Diethylnitrosamine results in increased expression of EXOC8 mRNA] (PMID 17942915)
- RB1 protein inhibits the reaction [Diethylnitrosamine results in increased expression of EZH2 mRNA] (PMID 17854601)
- [Diethylnitrosamine co-treated with Phenobarbital] results in increased expression of FAM171A1 mRNA (PMID 24535843)
- MET protein inhibits the reaction [Diethylnitrosamine results in increased expression of FAM20B mRNA] (PMID 17942915)
- [Diethylnitrosamine co-treated with Phenobarbital] results in increased expression of FAM25C mRNA (PMID 24535843)
- [Diethylnitrosamine co-treated with Phenobarbital] results in decreased expression of FAM47E mRNA (PMID 24535843)
- Diethylnitrosamine inhibits the reaction [FAS protein binds to FAS protein] (PMID 31067004)
- S-allylcysteine inhibits the reaction [Diethylnitrosamine inhibits the reaction [FAS protein binds to FAS protein]] (PMID 31067004)
- RB1 protein inhibits the reaction [Diethylnitrosamine results in increased expression of FBLN1 mRNA] (PMID 17854601)
- [Piperonyl Butoxide co-treated with Diethylnitrosamine] affects the methylation of FBXW17 gene (PMID 23968726)
- [Diethylnitrosamine co-treated with Phenobarbital] results in increased expression of FDPS mRNA (PMID 24535843)
- RB1 protein inhibits the reaction [Diethylnitrosamine results in increased expression of FEN1 mRNA] (PMID 17854601)
- RB1 protein inhibits the reaction [Diethylnitrosamine results in increased expression of FEZ1 mRNA] (PMID 17854601)
- MAPK14 protein inhibits the reaction [Diethylnitrosamine results in increased expression of FGF1 mRNA] (PMID 18691550)
- [Piperonyl Butoxide co-treated with Diethylnitrosamine] affects the methylation of FGF1 gene (PMID 23968726)
- [Diethylnitrosamine co-treated with Phenobarbital] results in increased expression of FGF21 mRNA (PMID 24535843)
- FGFR1 protein results in increased susceptibility to Diethylnitrosamine (PMID 19009564)
- [Diethylnitrosamine co-treated with Phenobarbital] results in increased expression of FGFR2 mRNA (PMID 24535843)
- FGFR4 protein results in decreased susceptibility to Diethylnitrosamine (PMID 19009564)
- RB1 protein inhibits the reaction [Diethylnitrosamine results in increased expression of FIGNL1 mRNA] (PMID 17854601)
- [Piperonyl Butoxide co-treated with Diethylnitrosamine] affects the methylation of FLYWCH1 gene (PMID 23968726)
- IKBKB protein inhibits the reaction [Diethylnitrosamine results in increased expression of FMO3 mRNA] (PMID 18691550)
- MAPK14 protein inhibits the reaction [Diethylnitrosamine results in increased expression of FMO3 mRNA] (PMID 18691550)
- [Diethylnitrosamine co-treated with Phenobarbital] results in increased expression of FOLH1 mRNA (PMID 24535843)
- [Piperonyl Butoxide co-treated with Diethylnitrosamine] results in increased expression of FOS mRNA (PMID 19690152)
- [Diethylnitrosamine co-treated with Phenobarbital] results in increased expression of FOXM1 mRNA (PMID 13679865)
- FOXM1 protein affects the susceptibility to [Diethylnitrosamine co-treated with Phenobarbital] (PMID 15082532)
- RB1 protein inhibits the reaction [Diethylnitrosamine results in increased expression of FOXM1 mRNA] (PMID 17854601)
- [Diethylnitrosamine co-treated with Phenobarbital] results in increased expression of FRK mRNA (PMID 24535843)
- Iron inhibits the reaction [Diethylnitrosamine results in decreased expression of FTL1 mRNA] (PMID 19061943)
- MET protein inhibits the reaction [Diethylnitrosamine results in increased expression of G6PC1 mRNA] (PMID 17942915)
- [Diethylnitrosamine co-treated with Phenobarbital] results in decreased expression of GABRA3 mRNA (PMID 24535843)
- IKBKB protein inhibits the reaction [Diethylnitrosamine results in increased expression of GADD45B mRNA] (PMID 18691550)
- MAPK14 protein inhibits the reaction [Diethylnitrosamine results in increased expression of GADD45B mRNA] (PMID 18691550)
- MET protein inhibits the reaction [Diethylnitrosamine results in decreased expression of GADD45B mRNA] (PMID 17942915)
- MET protein inhibits the reaction [Diethylnitrosamine results in increased expression of GADD45G mRNA] (PMID 17942915)
- [Piperonyl Butoxide co-treated with Diethylnitrosamine] affects the methylation of GALNT2 gene (PMID 23968726)
- [Diethylnitrosamine co-treated with Phenobarbital] results in increased expression of GAS1 mRNA (PMID 24535843)
- MET protein inhibits the reaction [Diethylnitrosamine results in increased expression of GBP9 mRNA] (PMID 17942915)
- [Diethylnitrosamine co-treated with Phenobarbital] results in increased expression of GCA mRNA (PMID 24535843)
- [Diethylnitrosamine co-treated with Phenobarbital] results in decreased expression of GDF10 mRNA (PMID 24535843)
- MET protein inhibits the reaction [Diethylnitrosamine results in increased expression of GFER mRNA] (PMID 17942915)
- GHRHR protein mutant form results in decreased susceptibility to Diethylnitrosamine (PMID 11698349)
- MET protein inhibits the reaction [Diethylnitrosamine results in increased expression of GIMAP7 mRNA] (PMID 17942915)
- [Diethylnitrosamine co-treated with Phenobarbital] results in increased expression of GIPC2 mRNA (PMID 24535843)
- RB1 protein inhibits the reaction [Diethylnitrosamine results in increased expression of GJA1 mRNA] (PMID 17854601)
- Diethylnitrosamine results in decreased expression of and affects the localization of GJB1 protein (PMID 36037915)
- GJB1 protein affects the susceptibility to Diethylnitrosamine (PMID 11376700, 12016140, 14688024)
- mitoquinone inhibits the reaction [Diethylnitrosamine results in decreased expression of and affects the localization of GJB1 protein] (PMID 36037915)
- Diethylnitrosamine results in decreased expression of and affects the localization of GJB2 protein (PMID 36037915)
- mitoquinone inhibits the reaction [Diethylnitrosamine results in decreased expression of and affects the localization of GJB2 protein] (PMID 36037915)
- [Diethylnitrosamine co-treated with Phenobarbital] results in increased expression of GK mRNA (PMID 24535843)
- MET protein inhibits the reaction [Diethylnitrosamine results in decreased expression of GKN3 mRNA] (PMID 17942915)
- [Diethylnitrosamine co-treated with Phenobarbital] results in decreased expression of GLDC mRNA (PMID 24535843)
- epigallocatechin gallate inhibits the reaction [Diethylnitrosamine results in increased expression of GLI1 mRNA] (PMID 27058323)
- epigallocatechin gallate inhibits the reaction [Diethylnitrosamine results in increased expression of GLI1 protein] (PMID 27058323)
- theaflavin inhibits the reaction [Diethylnitrosamine results in increased expression of GLI1 mRNA] (PMID 27058323)
- theaflavin inhibits the reaction [Diethylnitrosamine results in increased expression of GLI1 protein] (PMID 27058323)
- MET protein inhibits the reaction [Diethylnitrosamine results in increased expression of GLO1 mRNA] (PMID 17942915)
- [Diethylnitrosamine co-treated with Phenobarbital] results in decreased expression of GLS2 mRNA (PMID 24535843)
- RB1 protein inhibits the reaction [Diethylnitrosamine results in increased expression of GMNN mRNA] (PMID 17854601)
- [Diethylnitrosamine co-treated with Phenobarbital] results in increased expression of GOLM1 mRNA (PMID 24535843)
- [Diethylnitrosamine co-treated with HRAS protein] results in increased activity of GOT1 protein (PMID 12499697)
- [Diethylnitrosamine co-treated with Phenobarbital] results in decreased expression of GOT1 mRNA (PMID 24535843)
- eumelanin inhibits the reaction [Diethylnitrosamine results in increased abundance of GOT1 protein] (PMID 36113623)
- [Diethylnitrosamine co-treated with Phenobarbital] results in increased expression of GPC3 mRNA (PMID 24535843)
- [Diethylnitrosamine co-treated with Phenobarbital] results in decreased expression of GPM6A mRNA (PMID 24535843)
- [Diethylnitrosamine co-treated with Carbon Tetrachloride] results in increased expression of GPT protein (PMID 38798245)
- eumelanin inhibits the reaction [Diethylnitrosamine results in increased abundance of GPT protein] (PMID 36113623)
- Fluorouracil inhibits the reaction [Diethylnitrosamine results in increased activity of GPT protein] (PMID 27836789)
- Fosinopril inhibits the reaction [Diethylnitrosamine results in increased activity of GPT protein] (PMID 29859236)
- [Gemcitabine co-treated with olsalazine] inhibits the reaction [[Diethylnitrosamine co-treated with Carbon Tetrachloride] results in increased expression of GPT protein] (PMID 38798245)
- Gemcitabine inhibits the reaction [[Diethylnitrosamine co-treated with Carbon Tetrachloride] results in increased expression of GPT protein] (PMID 38798245)
- [Gold binds to NKCT1 protein, Naja kaouthia] inhibits the reaction [Diethylnitrosamine results in increased activity of GPT protein] (PMID 27836789)
- [Gold binds to NKCT1 protein, Naja kaouthia] inhibits the reaction [Diethylnitrosamine results in increased expression of GPT protein] (PMID 27836789)
- Losartan inhibits the reaction [Diethylnitrosamine results in increased activity of GPT protein] (PMID 29859236)
- mitoquinone inhibits the reaction [Diethylnitrosamine results in increased activity of GPT protein] (PMID 36037915)
- Perindopril inhibits the reaction [Diethylnitrosamine results in increased activity of GPT protein] (PMID 29859236)
- salvianolic acid B affects the reaction [SMAD3 protein modified form affects the reaction [Diethylnitrosamine results in increased expression of GPT protein]] (PMID 33290806)
- salvianolic acid B inhibits the reaction [Diethylnitrosamine results in increased expression of GPT protein] (PMID 33290806)
- SMAD3 protein modified form affects the reaction [Diethylnitrosamine results in increased expression of GPT protein] (PMID 33290806)
- Sorafenib inhibits the reaction [Diethylnitrosamine results in increased activity of GPT protein] (PMID 29859236)
- Vitamin D inhibits the reaction [Diethylnitrosamine results in increased expression of GPT protein] (PMID 36442531)
- indoleacetic acid inhibits the reaction [Diethylnitrosamine results in decreased expression of GPX1 mRNA] (PMID 19107877)
